MNXR197679: sterol 3beta-glucosyltransferase

Reaction: UDP (MNXM1102128) + (digitoxigenin-3beta-yl)-beta-D-glucoside (MNXM1371153) + H(+) (MNXM1) = UDP-alpha-D-glucose (MNXM1364019) + digitoxigenin (MNXM50693)
Mass and charge balanced.
Compounds:
- UDP (MNXM1102128; chebi:58223), C9H11N2O12P2, charge -3, SMILES O=C1C=CN([C@@H]2O[C@H](COP(=O)([O-])OP(=O)([O-])[O-])[C@@H](O)[C@H]2O)C(=O)N1
- (digitoxigenin-3beta-yl)-beta-D-glucoside (MNXM1371153; metacycM:CPD-10536), C29H44O9, charge 0, SMILES C[C@]12CC[C@H](O[C@@H]3O[C@H](CO)[C@@H](O)[C@H](O)[C@H]3O)C[C@H]1CC[C@@H]1[C@@H]2CC[C@]2(C)[C@@H](C3=CC(=O)OC3)CC[C@]12O
- H(+) (MNXM1; mnx:PROTON), H, charge 1, SMILES [H+]
- UDP-alpha-D-glucose (MNXM1364019; chebi:58885), C15H22N2O17P2, charge -2, SMILES O=C1C=CN([C@@H]2O[C@H](COP(=O)([O-])OP(=O)([O-])O[C@H]3O[C@H](CO)[C@@H](O)[C@H](O)[C@H]3O)[C@@H](O)[C@H]2O)C(=O)N1
- digitoxigenin (MNXM50693; chebi:42219), C23H34O4, charge 0, SMILES C[C@]12CC[C@H](O)C[C@H]1CC[C@@H]1[C@@H]2CC[C@]2(C)[C@@H](C3=CC(=O)OC3)CC[C@]12O
EC numbers: 2.4.1.173 (sterol 3beta-glucosyltransferase)

The same reaction in each source database:
- MetaCyc RXN-9821: UDP-alpha-D-glucose + digitoxigenin => (digitoxigenin-3beta-yl)-beta-D-glucoside + UDP + H+
